IGLV6-57: pathway-derived functional interactions
Reactome functional interaction network. Organism: Homo sapiens.

IGLV6-57 acts on [catalysis, same complex, shared input] VAV2, VAV3.
IGLV6-57 acts on [catalysis] C2, C4A, C4B, GAB2, GRAP2, ITK, LAT, LAT2, LCP2, PRKCQ, RAC1, SHC1, TEC.
IGLV6-57 acts on and is acted on by [activation, catalysis, same complex, shared input] C1QA, C1QB, C1QC.
IGLV6-57 acts on and is acted on by [catalysis, same complex, shared input] BLNK, BTK, CD247, CD3G, CD79A, CD79B, FCGR1A, FCGR2A, FCGR3A, GRB2, IGHD, IGHG1, IGHG2, IGHG3, IGHG4, IGHM, IGHV, IGHV1-2, IGHV1-46, IGHV1-69, IGHV2-5, IGHV2-70, IGHV3-11, IGHV3-13, IGHV3-23, IGHV3-30, IGHV3-33, IGHV3-48, IGHV3-53, IGHV3-7, IGHV3-9, IGHV4-34, IGHV4-39, IGHV4-59, IGHV7-81, IGLC1, IGLC2, IGLC3, IGLC6, IGLC7, NCK1, PLCG1, PLCG2, SH3KBP1, SOS1, VAV1.
IGLV6-57 acts on and is acted on by [catalysis, shared input] IGKC, IGKV1-12, IGKV1-16, IGKV1-17, IGKV1-33, IGKV1-39, IGKV1-5, IGKV1D-12, IGKV1D-16, IGKV2-29, IGKV2-30, IGKV2D-28, IGKV2D-30, IGKV2D-40, IGKV3-11, IGKV3-15, IGKV3-20, IGKV3D-20, IGKV4-1, IGKV5-2, IGLV, IGLV1-40, IGLV1-44, IGLV1-47, IGLV1-51, IGLV2-11, IGLV2-14, IGLV2-23, IGLV2-8, IGLV3-1, IGLV3-19, IGLV3-21, IGLV3-25, IGLV3-27, IGLV7-43, V1-11, V1-13, V1-16, V1-20, V1-3, V1-5, V1-7, V1-9, V2-11, V2-15, V2-17, V2-19, V2-8, V3-2, V3-3, V3-4, V4-1, V4-2, V4-6, V5-1, V5-4, V5-6.
IGLV6-57 inhibits (-) and is acted on by [catalysis, inhibition, same complex] LYN.
IGLV6-57 inhibits (-) and is acted on by [catalysis, inhibition] BLK, FYN.
IGLV6-57 is acted on by [activation] CRP.
IGLV6-57 is acted on by [catalysis, inhibition, same complex, shared input] SYK.
IGLV6-57 is acted on by [catalysis] FGR, HCK, SRC, YES1.
IGLV6-57 is functionally linked, without direction, to [same complex, same reaction, shared input] CD22, PTPN6.
IGLV6-57 is functionally linked, without direction, to [same complex, shared input] CRK, DOCK1, ELMO1, ELMO2, FCAMR, FCER1A, FCER1G, FCGR2B, MS4A2, PIK3CA, PIK3CB, PIK3R1, PIK3R2, SERPING1.
IGLV6-57 is functionally linked, without direction, to [same complex] AMBP, C1R, C1S, IGHA1, IGHA2, IGHE, JCHAIN.
IGLV6-57 is functionally linked, without direction, to [shared input] ACTR2, ACTR3, ARPC1A, ARPC1B, ARPC2, ARPC3, ARPC4, ARPC5, MYH2, MYO1C.